RHEA:23456: (9Z,12Z)-octadecadienoate + AH2 + O2 = crepenynate + A + 2 H2O

Left side:
- (9Z,12Z)-octadecadienoate [linoleate]: CHEBI:30245; formula C18H31O2, charge -1; SMILES CCCCC/C=C\C/C=C\CCCCCCCC(=O)[O-]
- AH2 [hydrogen donor]: CHEBI:17499; formula H2R, charge 0; SMILES [H]*[H]
- O2 [dioxygen]: CHEBI:15379; formula O2, charge 0; SMILES O=O
Right side:
- crepenynate: CHEBI:14030; formula C18H29O2, charge -1; SMILES CCCCCC#CC/C=C\CCCCCCCC(=O)[O-]
- A [hydrogen acceptor]: CHEBI:13193; formula R, charge 0; SMILES *
- 2 x H2O [water]: CHEBI:15377; formula H2O, charge 0; SMILES O
Reaction SMILES (left to right): CCCCC/C=C\C/C=C\CCCCCCCC(=O)[O-].[H]*[H].O=O>>CCCCCC#CC/C=C\CCCCCCCC(=O)[O-].*.[H]O[H].[H]O[H]
Status: approved, chemically balanced.
Cross-references: KEGG R05740

Literature: PMID:15233795
